Complex: Serine-palmitoyltransferase (SPTLC1, SPTLC2, ssSPTa) complex
Species: Homo sapiens
Database: CORUM
Description: Serine palmitoyltransferase (SPT) catalyzes the first committed step in sphingolipid biosynthesis. The two small subunit isoforms of SPT, ssSPTa and ssSPTb, share a conserved hydrophobic central domain predicted to reside in the membrane, and each interacts with both hLCB1 and hLCB2. The resulting four SPT isozymes have distinct Acyl-CoA preferences and synthesize different LCBs ( long-chain bases). The most active and selective isozyme was hLCB1-hLCB2a-ssSPTa showing a strong preference for C16-CoA . The hLCB1-hLCB2b-ssSPTa isozyme used C14-CoA as well. The hLCB1-hLCB2a-ssSPTb enzyme showed a clear preference for C18-CoA, whereas the hLCB1-hLCB2b-ssSPTb multimer displayed an ability to use a broader range of acyl-CoAs, without apparent preference. Isozymes containing the ssSPTb subunit preferred longer acyl-CoAs.
Synonyms: hLCB1-hLCB2a-ssSPTa isozyme; SPT complex
Functions: palmitoyltransferase complex; endoplasmic reticulum; palmitoyltransferase activity; sphingolipid biosynthetic process
Disease: HSAN1 (Hereditary sensory autonomic neuropathy 1) is the result of dominant mutations in hLCB1.It has been presumed that these mutations lead to a 50% decrease in SPT activity in all tissues.
Cell line: yeast microsomes expressing human SPT subunits
Purification: two hybrid; far western blotting
Reference: PMID 19416851

Subunits (3):
- SPTLC1 (serine palmitoyltransferase long chain base subunit 1): Serine palmitoyltransferase 1
- SPTLC2 (serine palmitoyltransferase long chain base subunit 2): Serine palmitoyltransferase 2
- SPTSSA (serine palmitoyltransferase small subunit A): Serine palmitoyltransferase small subunit A
